MNXR136837: pimeloyl-coa dehydrogenase

Reaction: FADH2 + 6-Carboxyhex-2-enoyl-CoA = FAD + 3 H(+) + 6-carboxyhexanoyl-CoA
Mass and charge balanced.
Compounds:
- FADH2 (MNXM1105762; chebi:58307), C27H33N9O15P2, charge -2, SMILES CC1=CC2=C(C=C1C)N(C[C@H](O)[C@H](O)[C@H](O)COP(=O)([O-])OP(=O)([O-])OC[C@H]1O[C@@H](N3C=NC4=C3N=CN=C4N)[C@H](O)[C@@H]1O)C1=C(N2)C(=O)NC(=O)N1
- 6-Carboxyhex-2-enoyl-CoA (MNXM1371487; keggC:C06723), C28H44N7O19P3S, charge 0, SMILES CC(C)(COP(=O)(O)OP(=O)(O)OC[C@H]1O[C@@H](N2C=NC3=C2N=CN=C3N)[C@H](O)[C@@H]1OP(=O)(O)O)[C@@H](O)C(=O)NCCC(=O)NCCSC(=O)/C=C/CCCC(=O)O
- FAD (MNXM1364149; chebi:57692), C27H33N9O15P2, charge 0, SMILES CC1=CC2=C(C=C1C)N(C[C@H](O)[C@H](O)[C@H](O)COP(=O)(O)OP(=O)(O)OC[C@H]1O[C@@H](N3C=NC4=C3N=CN=C4N)[C@H](O)[C@@H]1O)C1=NC(=O)NC(=O)C1=N2
- H(+) (MNXM1; mnx:PROTON), H, charge 1, SMILES [H+]
- 6-carboxyhexanoyl-CoA (MNXM727687; chebi:57360), C28H41N7O19P3S, charge -5, SMILES CC(C)(COP(=O)([O-])OP(=O)([O-])OC[C@H]1O[C@@H](N2C=NC3=C2N=CN=C3N)[C@H](O)[C@@H]1OP(=O)([O-])[O-])[C@@H](O)C(=O)NCCC(=O)NCCSC(=O)CCCCCC(=O)[O-]

The same reaction in each source database:
- ModelSEED rxn12249 (pimeloyl-coa dehydrogenase; 1.3.1.62-RXN): FAD + Pimeloyl-CoA = FADH2 + 6-Carboxyhex-2-enoyl-CoA
